sox11b (ZFIN:ZDB-GENE-980526-466)
Organism: Danio rerio
Type: Gene Ontology causal activity model

Annotated activities:
- sox11b acts causally upstream of or within neuron differentiation [mutant phenotype: PMID 20951776]
- sox11b acts causally upstream of or within retinal rod cell development [genetic interaction: PMID 25010521]
- sox11b acts causally upstream of or within camera-type eye morphogenesis [genetic interaction: PMID 25010521]
- sox11b acts causally upstream of or within regulation of sprouting angiogenesis [mutant phenotype: PMID 23456338]
- sox11b acts causally upstream of or within dorsal/ventral pattern formation [direct assay: PMID 22522081]
- sox11b acts causally upstream of or within response to wounding [mutant phenotype: PMID 20951776]
- sox11b acts causally upstream of or within negative regulation of smoothened signaling pathway [genetic interaction: PMID 25010521]
- sox11b acts causally upstream of or within lens development in camera-type eye [genetic interaction: PMID 25557621]
- sox11b acts causally upstream of or within brain development [mutant phenotype: PMID 24886874]
- sox11b acts causally upstream of or within closure of optic fissure [genetic interaction: PMID 25557621]